Reactive Oxygen Species
Macaca mulatta, Comparative Toxicogenomics Database, MeSH D017382

Effects on cell and tissue processes:
- [[Air Pollutants results in increased abundance of Particulate Matter] which results in increased detection of oxidative stress] which results in increased abundance of Reactive Oxygen Species, in Fibroblasts, Cells, Cultured (PMID 38130933)
